Organism: Shewanella baltica (strain OS185)

Sub-pathway: D-glyceraldehyde 3-phosphate and glycerone phosphate from D-glucose
Step 2 of 4: Glucose-6-phosphate isomerase, gene pgi (Shew185_1110), UniProt A6WKC3, EC 5.3.1.9
  alpha-D-glucose 6-phosphate = beta-D-fructose 6-phosphate [RHEA:11816]
  Location: Cytoplasm
  Function: Catalyzes the reversible isomerization of glucose-6-phosphate to fructose-6-phosphate.
  Evidence for the pathway: by sequence model

Sub-pathway: D-glyceraldehyde 3-phosphate from glycerone phosphate
Step 1 of 1: Triosephosphate isomerase, gene tpiA (Shew185_3284), UniProt A6WRH2, EC 5.3.1.1
  D-glyceraldehyde 3-phosphate = dihydroxyacetone phosphate [RHEA:18585]
  Location: Cytoplasm
  Evidence for the pathway: by sequence model

Sub-pathway: pyruvate from D-glyceraldehyde 3-phosphate
Step 2 of 5: Phosphoglycerate kinase, gene pgk (Shew185_3538), UniProt A6WS76, EC 2.7.2.3
  (2R)-3-phosphoglycerate + ATP = (2R)-3-phospho-glyceroyl phosphate + ADP [RHEA:14801]
  Location: Cytoplasm
  Evidence for the pathway: by sequence model
Step 3 of 5: 2,3-bisphosphoglycerate-independent phosphoglycerate mutase, gene gpmI (Shew185_0043), UniProt A6WHC7, EC 5.4.2.12
  (2R)-2-phosphoglycerate = (2R)-3-phosphoglycerate [RHEA:15901]
  Cofactors: Mn(2+)
  Evidence for the pathway: by sequence model
Step 4 of 5: Enolase, gene eno (Shew185_3136), UniProt A6WR28, EC 4.2.1.11
  (2R)-2-phosphoglycerate = phosphoenolpyruvate + H2O [RHEA:10164]
  Cofactors: Mg(2+)
  Location: Cytoplasm. Secreted. Cell surface
  Evidence for the pathway: by sequence model

Pathway: glycolysis (carbohydrate degradation) in Shewanella baltica (strain OS185).
